Organism: Thermus thermophilus (strain ATCC 27634 / DSM 579 / HB8)

Sub-pathway: L-seryl-tRNA(Sec) from L-serine and tRNA(Sec)
Step 1 of 1: Serine--tRNA ligase, gene serS (TTHA0875), UniProt Q5SJX7, EC 6.1.1.11
  tRNA(Ser) + L-serine + ATP = L-seryl-tRNA(Ser) + AMP + diphosphate + H(+) [RHEA:12292]
  tRNA(Sec) + L-serine + ATP = L-seryl-tRNA(Sec) + AMP + diphosphate + H(+) [RHEA:42580]
  Location: Cytoplasm
  Evidence for the pathway: by sequence model

Pathway: selenocysteinyl-tRNA(Sec) biosynthesis (aminoacyl-trna biosynthesis) in Thermus thermophilus (strain ATCC 27634 / DSM 579 / HB8).
